Organism: Opitutus terrae (strain DSM 11246 / JCM 15787 / PB90-1)

Sub-pathway: pyridoxine 5'-phosphate from D-erythrose 4-phosphate
Step 5 of 5: Pyridoxine 5'-phosphate synthase, gene pdxJ (Oter_0184), UniProt B1ZNA6, EC 2.6.99.2
  3-amino-2-oxopropyl phosphate + 1-deoxy-D-xylulose 5-phosphate = pyridoxine 5'-phosphate + phosphate + 2 H2O + H(+) [RHEA:15265]
  Location: Cytoplasm
  Evidence for the pathway: by sequence model

Pathway: pyridoxine 5'-phosphate biosynthesis (cofactor biosynthesis) in Opitutus terrae (strain DSM 11246 / JCM 15787 / PB90-1).
